Enzyme: Ripk2
Organism: Mus musculus
Source: iPTMnet
Note: the organism is that of the substrates

Substrates (phosphorylation sites) (1):
- Ripk2 (receptor (TNFRSF)-interacting serine-threonine kinase 2): S176 (UniProt); PMID 19473975
